Curated chemical-gene interactions, Comparative Toxicogenomics Database
Organism: Homo sapiens

The compound results in increased phosphorylation of protein:
- MAPK1, MAPK3 (PMID 18751388)

The compound results in decreased prenylation of protein:
- RAB6A (PMID 16619218)
- RAP1A (PMID 11595616)

The compound binds to protein:
- FDPS (PMID 16684881)

The compound results in decreased activity of protein:
- FDPS (PMID 11160603)

Interactions in context:
- the compound results in increased abundance of [Guanosine Triphosphate binds to CDC42 protein] (PMID 16734383)
- the compound results in increased abundance of [Guanosine Triphosphate binds to RAC1 protein] (PMID 16734383)
- the compound results in increased abundance of [Guanosine Triphosphate binds to RHOA protein] (PMID 16734383)

Effects on cell and tissue processes:
- geranylgeraniol inhibits the reaction [the compound results in increased apoptotic process], in Myeloid Cells, Tumor Cells, Cultured (PMID 16619218)
- geranylgeraniol inhibits the reaction [the compound results in increased apoptotic process], in Caco-2 Cells (PMID 11595616)
- the compound results in increased apoptotic process, in Myeloid Cells, Tumor Cells, Cultured (PMID 16619218)
- the compound results in increased apoptotic process, in Caco-2 Cells (PMID 11595616)
- geranylgeraniol inhibits the reaction [the compound results in decreased cell cycle], in Myeloid Cells, Tumor Cells, Cultured (PMID 16619218)
- the compound results in decreased cell cycle, in Myeloid Cells, Tumor Cells, Cultured (PMID 16619218)
- the compound results in decreased cell population proliferation, in Osteocytes, Cell Line, Tumor (PMID 18751388)
- the compound results in decreased cell population proliferation, in Caco-2 Cells (PMID 11595616)
- geranylgeraniol inhibits the reaction [the compound results in decreased protein prenylation], in Myeloid Cells, Tumor Cells, Cultured (PMID 16619218)
- the compound results in decreased protein prenylation, in Myeloid Cells, Tumor Cells, Cultured (PMID 16619218)
- the compound results in decreased protein prenylation, in Caco-2 Cells (PMID 11595616)

Compound: Risedronic Acid (MeSH D000068296)
